Toll-interacting protein (TOLLIP, UniProt Q9H0E2)

Organism: Homo sapiens

Regulation:
[Toll-like receptor 4:Lymphocyte antigen 96] activates (+) [Toll/interleukin-1 receptor domain-containing adapter protein:Toll-interacting protein]
[Toll/interleukin-1 receptor domain-containing adapter protein:Toll-interacting protein] activates (+) MYD88,IRAK (myddosome)

Function:
Component of the signaling pathway of IL-1 and Toll-like receptors. Inhibits cell activation by microbial products. Recruits IRAK1 to the IL-1 receptor complex. Inhibits IRAK1 phosphorylation and kinase activity (PubMed:11751856). Connects the ubiquitin pathway to autophagy by functioning as a ubiquitin-ATG8 family adapter and thus mediating autophagic clearance of ubiquitin conjugates. The TOLLIP-dependent selective autophagy pathway plays an important role in clearance of cytotoxic polyQ proteins aggregates (PubMed:25042851).